# ERLIN1, ER lipid raft associated 1 (Homo sapiens)

Lipid-related gene in the LIPID MAPS Proteome Database (LMP006726). Gene ID 10613. UniProt O75477.

Synonyms: C10orf69; Erlin-1; KE04; KEO4; SPFH1; SPG62
Map Location: 10q24.31
GO component: endoplasmic reticulum (IDA)
Domains: Band 7 protein